2-[hydroperoxy-(4-glucosyl-hydroxyphenyl)methyl]-6-hydroxy-1-benzofuran-3-one (cpd35043) in ModelSEED biochemistry

formula C21H22O11, charge 0, mass 450.398; SMILES O=C1c2ccc(O)cc2OC1C(OO)c1ccc(O[C@@H]2O[C@H](CO)[C@@H](O)[C@H](O)[C@H]2O)cc1; InChIKey NPIHSZVTLIVPAU-FFXKVATBSA-N

MetaCyc CPD-17478

Formed in:
- 2 H2O2 + isoliquiritigenin 4'-glucoside => 2 H2O + 2-[hydroperoxy-(4-glucosyl-hydroxyphenyl)methyl]-6-hydroxy-1-benzofuran-3-one (rxn41816)
Consumed in:
- Donor-H2 + 2-[hydroperoxy-(4-glucosyl-hydroxyphenyl)methyl]-6-hydroxy-1-benzofuran-3-one <=> H2O + Acceptor + 6-hydroxy-2-[(4-glucosyl-hydroxyphenyl)methyl]-1-benzofuran-3-one (rxn40502, EC 1.11.2.-)
- Donor-H2 + 2-[hydroperoxy-(4-glucosyl-hydroxyphenyl)methyl]-6-hydroxy-1-benzofuran-3-one <=> H2O + Acceptor + 2-(6-oxo-1-oxaspiro[2.5]octa-4-glucosyl)-6-hydroxy-1-benzofuran-3-one (rxn46289)